Reaction catalysed:
- (S)-reticuline + reduced [NADPH--hemoprotein reductase] + O2 = (S)-corytuberine + oxidized [NADPH--hemoprotein reductase] + 2 H2O + 2 H(+)
Rhea reactions: (S)-reticuline + reduced [NADPH--hemoprotein reductase] + O2 = (S)-corytuberine + oxidized [NADPH--hemoprotein reductase] + 2 H2O + 2 H(+) (RHEA:51540)
Cofactors recorded on its proteins: heme (1)

Swiss-Prot proteins (1 in 1 organisms):
- Coptis japonica (Japanese goldthread): CYP80G2 (A8CDR5)

This is EC 1.14.19.51, (S)-corytuberine synthase.
Other names: CYP80G2
Class: Oxidoreductases (EC 1.-.-.-) > Acting on paired donors, with incorporation or reduction of molecular oxygen. The oxygen incorporated need not be derived from O2 (EC 1.14.-.-) > With oxidation of a pair of donors resulting in the reduction of molecular oxygen to two molecules of water (EC 1.14.19.-)
Comments:
- Involved in the biosynthesis of the quaternary benzylisoquinoline alkaloid magnoflorine in the plant Coptis japonica.
- It is specific for (S)-reticuline.
